Neomycin
Homo sapiens, Comparative Toxicogenomics Database, MeSH D009355

Neomycin results in increased expression of protein:
- CD86 (PMID 19665512)

Interactions in context:
- CASR protein promotes the reaction [Neomycin results in increased phosphorylation of and results in increased activity of MAPK1 protein] (PMID 17537980)
- CASR protein promotes the reaction [Neomycin results in increased phosphorylation of and results in increased activity of MAPK3 protein] (PMID 17537980)
- Neomycin binds to and results in increased activity of CASR protein (PMID 17537980)
- 2-(2-amino-3-methoxyphenyl)-4H-1-benzopyran-4-one inhibits the reaction [Neomycin results in increased phosphorylation of and results in increased activity of MAPK1 protein] (PMID 17537980)
- Neomycin results in increased phosphorylation of and results in increased activity of MAPK1 protein (PMID 17537980)
- 2-(2-amino-3-methoxyphenyl)-4H-1-benzopyran-4-one inhibits the reaction [Neomycin results in increased phosphorylation of and results in increased activity of MAPK3 protein] (PMID 17537980)
- Neomycin results in increased phosphorylation of and results in increased activity of MAPK3 protein (PMID 17537980)

Effects on cell and tissue processes:
- Neomycin inhibits the reaction [Melatonin inhibits the reaction [Puromycin results in increased apoptotic process]], in Astrocytes, Cell Line, Tumor (PMID 19723097)
- Neomycin results in decreased cell population proliferation, in Kidney Tubules, Proximal, Cells, Cultured (PMID 25458622)
